A KEGG ortholog group

Pathways:
* Type II diabetes mellitus (map04930)
* Maturity onset diabetes of the young (map04950)

Diseases:
* Insulinomatosis and diabetes mellitus syndrome (H02806)

Functional classification:
* KEGG Orthology (KO) > Brite Hierarchies > Protein families: genetic information processing > Transcription factors
* Transcription factors > Eukaryotic type > Basic leucine zipper (bZIP) > AP-1(-like) components, Maf

The ortholog described above: transcription factor MAFA
KEGG ortholog K07595
Symbol: MAFA

Genes in model organisms:
* Homo sapiens (human): MAFA
* Mus musculus (house mouse): Mafa
* Rattus norvegicus (rat): Mafa
* Danio rerio (zebrafish): mafaa

References:
* Kataoka K et al. MafA is a glucose-regulated and pancreatic beta-cell-specific transcriptional activator for the insulin gene. J Biol Chem 277:49903-10 (2002) doi:10.1074/jbc.M206796200
